# Emtricitabine
KEGG compound C12599

## Properties
* Formula: C8H10FN3O3S
* Exact mass: 247.0427
* Mol weight: 247.2467

## Comment
* Same as: D01199

## Cross-references
* CAS: 143491-57-0
* PubChem: 582989
* ChEBI: 31536
* PDB-CCD: ETV[PDBj]
* NIKKAJI: J523.685A
